Regulon: SMb21706 regulon
Species: Rhizobium leguminosarum bv. viciae 3841
Database: RegPrecise 3
Biological process: Sugar utilization
Regulator family: LacI
Regulator locus tag: RL4378, pRL100262
Regulog: SMb21706 - Rhizobiales
Regulator type: Transcription factor
Regulation mode: repressor
Size: 12 genes in 3 operons
Method: comparative genomics reconstruction; positions are relative to the first gene's start codon

Regulated operons:
- SMb20634-SMb20633-SMb20632-PF07944-SMb20630. Sites: ATGATAAAAGCTTTTAGCAG at -158 (score 5.4); CTGTTAAAAGGTTTTATCAA at -127 (score 5.4). Genes: SMb20634 (pRL100263): sugar ABC transporter, periplasmic solute-binding protein; SMb20633 (pRL100264): sugar ABC transporter, permease protein; SMb20632 (pRL100265): sugar ABC transporter, permease protein; PF07944 (pRL100266): Protein of unknown function DUF1680; SMb20630 (pRL100267): sugar ABC transporter, ATP binding protein.
- SMb21706-SMb20634-SMb20633-SMb20632-PF07944-SMb20630. Sites: ATGAGAAAACCTTTTCTCAC at -71 (score 6.6); TTGGTAAAAGCTTTTCTCAG at -39 (score 6.1). Genes: SMb21706 (RL4378): Transcriptional regulator, LacI family; SMb20634 (RL4377): sugar ABC transporter, periplasmic solute-binding protein; SMb20633 (RL4376): sugar ABC transporter, permease protein; SMb20632 (RL4375): sugar ABC transporter, permease protein; PF07944 (RL4374): Protein of unknown function DUF1680; SMb20630 (RL4373): sugar ABC transporter, ATP binding protein.
- SMb21706. Sites: TTGATAAAACCTTTTAACAG at -72 (score 5.4); CTGCTAAAAGCTTTTATCAT at -41 (score 5.4). Genes: SMb21706 (pRL100262): Transcriptional regulator, LacI family.
